Possible Homo sapiens genes, matched automatically to the figure's text: CDH5, RAC1, RHOA

Caption: Signaling pathway of the Tie2 receptor. Upon binding of Ang1, the Tie2 receptor is auto-phosphorylated and activated. The activated Tie2 receptor then stimulates a number of intracellular signaling cascades, in particular the phosphoinositide 3-kinase (PI3K) pathway. This pathway leads to activation of the GTPase RAC1 and subsequent inhibition of the GTPase RhoA, via the transducer molecule p190RhoGAP. RAC1 and RhoA then act jointly to induce a reorganization of the cytoskeleton and accumulation of VE-cadherin at adherens junctions. These concerted actions ultimately impede both de novo blood vessel growth and vascular hyperpermeability. Tie2 activation also causes recruitment of ABIN-2 (A20-binding inhibitor of NFkB-2), which suppresses NFkB activity and protects endothelial cells from apoptosis. The protein tyrosine phosphatase VE-PTP acts as a negative regulator of Tie2 signaling
Paper: The Role of Angiopoietins in Neovascular Diabetes-Related Retinal Diseases. Juan David Collazos-Alemán, et al. Diabetes Ther. 2022 Dec;13(11-12):1811-1821. PMC9663771, F2
Pathway figure: Angiopoietins in Neovascular Diabetes-Related Retinal Diseases
